acetyl triethyl citrate
Mus musculus, Comparative Toxicogenomics Database, MeSH C473838

Acetyl triethyl citrate results in increased expression of mRNA:
- Acaca, Acly, Cd36, Cpt1a, Fasn, Mogat2, Scd1 (PMID 38086441)

Effects on cell and tissue processes:
- acetyl triethyl citrate results in increased adipose tissue development, in Torso (PMID 38086441)
- acetyl triethyl citrate results in increased lipid import into cell, in Liver, Hepatocytes, Cell Line (PMID 38086441)
- [acetyl triethyl citrate results in increased positive regulation of lipid biosynthetic process] which results in increased lipid import into cell, in Liver, Hepatocytes, Cell Line (PMID 38086441)
- SCD1 protein promotes the reaction [acetyl triethyl citrate results in increased lipid import into cell], in Liver, Hepatocytes, Cell Line (PMID 38086441)
- acetyl triethyl citrate results in increased positive regulation of triglyceride biosynthetic process, in Liver (PMID 38086441)
